Reaction: H2O + (Z)-5-Oxohex-2-enedioate <-> CO2 + 4-Hydroxy-2-oxopentanoate (SABIO-RK)